LCOR (ligand dependent nuclear receptor corepressor)
Homo sapiens, CollecTRI

Content: signed transcription factor to target gene interactions collected from curated and text-mined resources

Targets with no sign in the literature, counted as activated by default (2):
- CDH1 (cadherin 1): TRRUST; PMID 22277651
- CDKN1A (cyclin dependent kinase inhibitor 1A): TRRUST; PMID 22277651
